Category: Kinase;neutrophin
Organism: Homo sapiens
Source: Surfaceome, subclasses

Members (3):
1. NTRK1, NTRK2, NTRK3